Organism: Methanococcus voltae (strain ATCC BAA-1334 / A3)

Sub-pathway: methyl-coenzyme M from 5,10-methylene-5,6,7,8-tetrahydromethanopterin
Step 2 of 2: Tetrahydromethanopterin S-methyltransferase subunit A, gene mtrA (Mvol_1133), UniProt D7DUI0, EC 7.2.1.4
  5-methyl-5,6,7,8-tetrahydromethanopterin + coenzyme M + 2 Na(+)(in) = 5,6,7,8-tetrahydromethanopterin + methyl-coenzyme M + 2 Na(+)(out) [RHEA:53492]
  Cofactors: 5-hydroxybenzimidazolylcob(I)amide
  Location: Cell membrane; Single-pass membrane protein
  Function: Part of a complex that catalyzes the formation of methyl-coenzyme M and tetrahydromethanopterin from coenzyme M and methyl-tetrahydromethanopterin. This is an energy-conserving, sodium-ion translocating step.
  Evidence for the pathway: by sequence model

Pathway: methanogenesis from CO(2) (one-carbon metabolism) in Methanococcus voltae (strain ATCC BAA-1334 / A3).
